An enzyme

Reaction
- CTP + (R)-4'-phosphopantothenate + L-cysteine = CMP + diphosphate + N-[(R)-4'-phosphopantothenoyl]-L-cysteine

Reactions in KEGG
- CTP + D-4'-Phosphopantothenate + L-Cysteine <=> CMP + Diphosphate + (R)-4'-Phosphopantothenoyl-L-cysteine (R04231)

Substrates
- CTP; (R)-4'-phosphopantothenate; L-cysteine

Products
- CMP; diphosphate; N-[(R)-4'-phosphopantothenoyl]-L-cysteine

Pathways
- Pantothenate and CoA biosynthesis (map00770)
- Metabolic pathways (map01100)

Name of this enzyme: phosphopantothenate---cysteine ligase (CTP)
EC 6.3.2.5
Class: Ligases > Forming carbon-nitrogen bonds > Acid-D-amino-acid ligases (peptide synthases)
Systematic name: (R)-4'-phosphopantothenate:L-cysteine ligase
Also called: phosphopantothenoylcysteine synthetase (ambiguous); phosphopantothenate---cysteine ligase (ambiguous)

Comment
- A key enzyme in the production of coenzyme A. The bacterial enzyme requires CTP, in contrast to the eukaryotic enzyme, EC 6.3.2.51, which requires ATP. Cysteine can be replaced by some of its derivatives.

Orthologs
- phosphopantothenoylcysteine decarboxylase / phosphopantothenate---cysteine ligase (coaBC, dfp, K13038): E. coli dfp
- phosphopantothenate---cysteine ligase (CTP) (coaB, K21977)

History
- EC 6.3.2.5 created 1961, modified 2003, modified 2017

References
- BROWN GM. The metabolism of pantothenic acid. J Biol Chem 234:370-8 (1959) PMID:13630913
- Strauss E et al. Phosphopantothenoylcysteine synthetase from Escherichia coli. Identification and characterization of the last unidentified coenzyme A biosynthetic enzyme in bacteria. J Biol Chem 276:13513-6 (2001) PMID:11278255
- Kupke T. Molecular characterization of the 4'-phosphopantothenoylcysteine synthetase domain of bacterial dfp flavoproteins. J Biol Chem 277:36137-45 (2002) PMID:12140293
